Organism: Caulobacter crescentus CB15
Source: RegPrecise 3
Regulator type: Transcription factor
Size: 1 genes in 1 operons
Method: comparative genomics reconstruction; positions are relative to the first gene's start codon

Regulated operons:
- COG5349. Site: ATCCATACATT-(8)-AATGTATGGAT-(10)-ATTGTAGGAAG at -59 (score 16.7). Genes: COG5349 (CC3115): conserved hypothetical protein in cyt c oxidase gene clusters.

Regulon: YrdX3 regulon
Regulator family: GntR/MocR
Regulator locus tag: CC3116
Regulog: YrdX3 - Caulobacterales
